SMN complex 1

Organism: Homo sapiens

Subunits
Probable ATP-dependent RNA helicase DDX20 (DDX20, UniProt Q9UHI6), EC 3.6.4.13. The SMN complex plays an essential role in spliceosomal snRNP assembly in the cytoplasm and is required for pre-mRNA splicing in the nucleus. It may also play a role in the metabolism of snoRNPs.
Gem-associated protein 2 (GEMIN2, UniProt O14893). The SMN complex plays a catalyst role in the assembly of small nuclear ribonucleoproteins (snRNPs), the building blocks of the spliceosome. Thereby, plays an important role in the splicing of cellular pre-mRNAs. Most spliceosomal snRNPs contain a common set of Sm proteins SNRPB, SNRPD1, SNRPD2, SNRPD3, SNRPE, SNRPF and SNRPG that assemble in a heptameric protein ring on the Sm site of the small nuclear RNA to form the core snRNP. In the cytosol, the Sm proteins SNRPD1, SNRPD2, SNRPE, SNRPF and SNRPG are trapped in an inactive 6S pICln-Sm complex by the chaperone CLNS1A that controls the assembly of the core snRNP. Dissociation by the SMN complex of CLNS1A from the trapped Sm proteins and their transfer to an SMN-Sm complex triggers the assembly of core snRNPs and their transport to the nucleus.
Survival motor neuron protein (SMN1, UniProt Q16637). The SMN complex plays a catalyst role in the assembly of small nuclear ribonucleoproteins (snRNPs), the building blocks of the spliceosome. Thereby, plays an important role in the splicing of cellular pre-mRNAs. Most spliceosomal snRNPs contain a common set of Sm proteins SNRPB, SNRPD1, SNRPD2, SNRPD3, SNRPE, SNRPF and SNRPG that assemble in a heptameric protein ring on the Sm site of the small nuclear RNA to form the core snRNP. In the cytosol, the Sm proteins SNRPD1, SNRPD2, SNRPE, SNRPF and SNRPG are trapped in an inactive 6S pICln-Sm complex by the chaperone CLNS1A that controls the assembly of the core snRNP. Dissociation by the SMN complex of CLNS1A from the trapped Sm proteins and their transfer to an SMN-Sm complex triggers the assembly of core snRNPs and their transport to the nucleus. Ensures the correct splicing of U12 intron-containing genes that may be important for normal motor and proprioceptive neurons development. May also play a role in the metabolism of small nucleolar ribonucleoprotein (snoRNPs).
Small nuclear ribonucleoprotein-associated proteins B and B' (SNRPB, UniProt P14678). Core component of the spliceosomal U1, U2, U4 and U5 small nuclear ribonucleoproteins (snRNPs), the building blocks of the spliceosome. Thereby, plays an important role in the splicing of cellular pre-mRNAs. Most spliceosomal snRNPs contain a common set of Sm proteins SNRPB, SNRPD1, SNRPD2, SNRPD3, SNRPE, SNRPF and SNRPG that assemble in an heptameric protein ring on the Sm site of the small nuclear RNA to form the core snRNP. As part of the U7 snRNP it is involved in histone 3'-end processing.
Small nuclear ribonucleoprotein Sm D1 (SNRPD1, UniProt P62314). Core component of the spliceosomal U1, U2, U4 and U5 small nuclear ribonucleoproteins (snRNPs), the building blocks of the spliceosome. Thereby, plays an important role in the splicing of cellular pre-mRNAs. Most spliceosomal snRNPs contain a common set of Sm proteins SNRPB, SNRPD1, SNRPD2, SNRPD3, SNRPE, SNRPF and SNRPG that assemble in an heptameric protein ring on the Sm site of the small nuclear RNA to form the core snRNP. May act as a charged protein scaffold to promote snRNP assembly or strengthen snRNP-snRNP interactions through nonspecific electrostatic contacts with RNA.
Small nuclear ribonucleoprotein Sm D2 (SNRPD2, UniProt P62316). Core component of the spliceosomal U1, U2, U4 and U5 small nuclear ribonucleoproteins (snRNPs), the building blocks of the spliceosome. Thereby, plays an important role in the splicing of cellular pre-mRNAs. Most spliceosomal snRNPs contain a common set of Sm proteins SNRPB, SNRPD1, SNRPD2, SNRPD3, SNRPE, SNRPF and SNRPG that assemble in an heptameric protein ring on the Sm site of the small nuclear RNA to form the core snRNP.
Small nuclear ribonucleoprotein Sm D3 (SNRPD3, UniProt P62318). Core component of the spliceosomal U1, U2, U4 and U5 small nuclear ribonucleoproteins (snRNPs), the building blocks of the spliceosome. Thereby, plays an important role in the splicing of cellular pre-mRNAs. Most spliceosomal snRNPs contain a common set of Sm proteins SNRPB, SNRPD1, SNRPD2, SNRPD3, SNRPE, SNRPF and SNRPG that assemble in an heptameric protein ring on the Sm site of the small nuclear RNA to form the core snRNP. As part of the U7 snRNP it is involved in histone 3'-end processing.
Small nuclear ribonucleoprotein E (SNRPE, UniProt P62304). Core component of the spliceosomal U1, U2, U4 and U5 small nuclear ribonucleoproteins (snRNPs), the building blocks of the spliceosome. Thereby, plays an important role in the splicing of cellular pre-mRNAs. Most spliceosomal snRNPs contain a common set of Sm proteins SNRPB, SNRPD1, SNRPD2, SNRPD3, SNRPE, SNRPF and SNRPG that assemble in an heptameric protein ring on the Sm site of the small nuclear RNA to form the core snRNP. As part of the U7 snRNP it is involved in histone 3'-end processing. May indirectly play a role in hair development.
Small nuclear ribonucleoprotein F (SNRPF, UniProt P62306). Core component of the spliceosomal U1, U2, U4 and U5 small nuclear ribonucleoproteins (snRNPs), the building blocks of the spliceosome. Thereby, plays an important role in the splicing of cellular pre-mRNAs. Most spliceosomal snRNPs contain a common set of Sm proteins SNRPB, SNRPD1, SNRPD2, SNRPD3, SNRPE, SNRPF and SNRPG that assemble in an heptameric protein ring on the Sm site of the small nuclear RNA to form the core snRNP. As part of the U7 snRNP it is involved in histone 3'-end processing.
Small nuclear ribonucleoprotein G (SNRPG, UniProt P62308). Core component of the spliceosomal U1, U2, U4 and U5 small nuclear ribonucleoproteins (snRNPs), the building blocks of the spliceosome. Thereby, plays an important role in the splicing of cellular pre-mRNAs. Most spliceosomal snRNPs contain a common set of Sm proteins SNRPB, SNRPD1, SNRPD2, SNRPD3, SNRPE, SNRPF and SNRPG that assemble in an heptameric protein ring on the Sm site of the small nuclear RNA to form the core snRNP. Appears to function in the U7 snRNP complex that is involved in histone 3'-end processing.